Organism: Bos taurus
Type: enzyme
EC: 5.3.99.2
General function: Involved in prostaglandin-D synthase activity
Specific function: Catalyzes the conversion of PGH2 to PGD2, a prostaglandin involved in smooth muscle contraction/relaxation and a potent inhibitor of platelet aggregation. Involved in a variety of CNS functions, such as sedation, NREM sleep and PGE2-induced allodynia, and may have an anti-apoptotic role in oligodendrocytes. Binds small non-substrate lipophilic molecules, including biliverdin, bilirubin, retinal, retinoic acid and thyroid hormone, and may act as a scavenger for harmful hydrophopic molecules and as a secretory retinoid and thyroid hormone transporter. Possibly involved in development and maintenance of the blood-brain, blood-retina, blood-aqueous humor and blood-testis barrier. It is likely to play important roles in both maturation and maintenance of the central nervous system and male reproductive system (By similarity).

Reactions:
Prostaglandin H2 => Prostaglandin D2

Associated metabolites:
Bilirubin; Biliverdin; Retinal; Prostaglandin H2; Prostaglandin D2; Retinoic acid; 9-cis-Retinoic acid; Retinoyl b-glucuronide; 13-cis-Retinoic acid

Protein: Prostaglandin-H2 D-isomerase (gene PTGDS, UniProt O02853, BMDBP00102)